# SKO1 regulon

Organism: Saccharomyces cerevisiae S288c
Source: YEASTRACT+
Targets: 1059 genes: 732 with DNA binding evidence, 407 with expression evidence, 80 with both
Sign: positive means that the factor raises the gene's expression

Chip-on-chip (direct evidence; Lee 2002, PMID 12399584). Strain S288c. Condition: YPD medium; mid-log phase. Genes bound (27):
SAF1, PRM7, APC4, OMS1, RCK1, BRP1, RPS20, YHK8, HXT1, YHR095W, YIL102C, YIR020C, YJL206C, URB2, AIM24, TDA4, LOS1, YKL162C-A, RPC25, TRX1, CTS1, SEC39, TOM7, STI1, ECM2,
RPG1, SNR64

Chip-on-chip (direct evidence; Harbison 2004, PMID 15343339). Strain S288c. Condition: YPD medium; mid-log phase. Genes bound (18):
SED1, YDR535C, STL1, YHL041W, YHR033W, FSH1, HXT5, CWP1, SPO20, MOT3, YMR172C-A, DDR48, YMR173W-A, FAA1, YOR318C, HSH49, CMR3, YBL029W

ChIP-seq (direct evidence; Cook 2012, PMID 22973550). Strain S288c. Condition: YPD medium; mid-log phase. Genes bound (16):
HXT13, MIT1, PTP3, TPO2, VHR1, CIS3, PTR2, ATP14, EXG1, HXT2, ERG5, NCW1, FRE4, HXT11, GIP3, COR1

ChIP (direct evidence; Kahana-Edwin 2013, PMID 24236068). Strain S288c. Condition: mid-log phase - minimal medium. Genes bound (1):
IME1

ChIP (direct evidence; Tam 2020, PMID 32385261). Strain SK1. Condition: Cells grown until pre-sporulation stage and were shifted to YP medium. Genes bound (1):
IME1

ChIP (direct evidence; Tam 2020, PMID 32385261). Strain SK1. Condition: Exponential cells; nutrient rich conditions. Genes bound (1):
IME1

ChIP (direct evidence; Tam 2020, PMID 32385261). Strain SK1. Condition: Shift from rich medium to pre-sporulation medium (SPO), 0 hours timepoint. Genes bound (1):
IME1

ChIP (direct evidence; PMID 38047643). Strain 288C. Condition: YNB medium. Genes bound (1):
GLN3

ChIP (direct evidence; PMID 38047643). Strain 288C. Condition: YNB medium + Eaf3 over-expression. Genes bound (1):
GLN3

EMSA (direct evidence; Proft 1999, PMID 9858577). Strain S288c. Condition: in vitro. Genes bound (1):
ENA1

ChIP (direct evidence; Proft 2005, PMID 16087739). Strain S288c. Condition: Exponential phase cells cultivated  in YP medium with 2% glucose as carbon source. Genes bound (41):
PRR2, SED1, STL1, YGR050C, YAP1802, MPC3, YHR033W, HXT5, RPI1, RHO3, RAD26, YJR115W, SOR1, CWP1, MMO1, UTH1, SOK2, SPO20, GAT2, YMR172C-A, DDR48, YNL179C, RPS3, NRM1, ENV9,
SRL1, CPA1, COT1, FAA1, PUT4, CIN1, POS5, YPL062W, ALD6, MNN9, YPR063C, YPR064W, YPR126C, YPR127W, YPR148C, NCE102

Chip-on-chip (direct evidence; Workman 2006, PMID 16709784). Strain S288c. Genes bound (131):
IML3, AIM3, MAK5, ENP1, RRP7, CPR4, RSA4, OCA4, YCR102C, PAU3, YPD1, PRR2, NUS1, RPL35B, SYO1, TSR1, MAK21, CTA1, YDR341C, RMT2, DSF1, NUG1, PIC2, PRS2, UBC6,
KAP123, MSH4, MET10, PAU11, YPS5, MNT2, ADH4, TPN1, ROK1, ARI1, OLE1, NOP7, NSR1, ATF2, QCR9, YAP1802, MPC3, COQ6, GND2, PXR1, YHR033W, FSH1, HXT4, HXT1, DBP8,
EMC5, FLO11, MRS1, YJL206C, RPA34, TIF2, UTP10, URB2, NUP85, YJR056C, AIM24, EAP1, PEX1, CWP1, AAN1, PHD1, LAC1, CAP1, RPF2, SRP40, DRS1, RLP24, SND2, SPC3, PWP1,
CTS1, ATG33, SEC39, YLR456W, TUB3, SOK2, SPO20, MSN2, MOT3, MSS11, DDR48, PAI3, FET4, NNR1, ALF1, LSM7, NOP2, SFB2, ALG11, NOG2, IMA2, HXT11, RIB4, RRP40, BRX1,
PSH1, BUD21, DCS2, THI21, CBP3, TCO89, ALD6, SSN3, RRP12, CMR3, SRO7, MRD1, CSA1, DPB2, RPC82, BDH2, BDH1, PHO11, TOD6, URA7, YBL029C-A, YBL029W, NCL1, UTP20, FLR1,
HMT1, ECM2, RPG1, CSH1, YGL007C-A, YGL006W-A

ChIP (direct evidence; Capaldi 2008, PMID 18931682). Strain S288c. Genes bound (107):
TKL2, TPS1, OM14, GLK1, FMP45, PRR2, YCX1, GPD1, GPM2, NTH1, ENA1, TPS2, YPR1, PDR15, FIT1, YDR535C, STL1, PHM8, PIC2, GPP2, SPI1, AGX1, HSP12, IGD1, HXK1,
ARI1, PNC1, FMP48, PIL1, CTT1, YGR130C, THI4, MPC3, MGA1, GND2, YHR022C, YHR033W, RTC3, HXT1, GRE3, SPS100, YHR140W, SLM1, XBP1, SGA1, GPP1, PRM10, YJL107C, YJR115W, PIR3,
NNR2, MCR1, CWP1, SFK1, AIM26, UGP1, HSP104, NFG1, AHP1, TFS1, YLR252W, DCS1, TMA10, ATG33, VPS36, YML131W, MSC1, TSL1, GLO1, YMR090W, ALD3, DDR48, YMR173W-A, ICY1, HOR7,
TDA1, YNL194C, NCE103, PBI2, SOL1, GRE2, PHM7, DDR2, CIN5, VHS3, YOR062C, PNS1, GAC1, DGA1, TPO4, FAA1, PUT4, ALD4, GRE1, FLC1, ALD6, MFM1, IRC15, NCE102, BDH2,
SSA1, PRX1, GRX7, HSP26, YBR085C-A, SIP4, YER053C-A

Chip-on-chip (direct evidence; Ni 2009, PMID 19487574). Strain S288c. Condition: SD medium. Genes bound (407):
YAL064W, CYC8, RAD16, TKL2, TEF2, ICS2, COS2, POF1, HBN1, AGP1, KCC4, DFP3, SAT4, ADP1, PGK1, MAK32, HSP30, PMP1, RHB1, BUD31, PAU3, COS7, SOR2, HXT15, FMP45,
PRR2, YCX1, UGX2, SFA1, VCX1, PCL2, TMA17, STP4, BSC1, GPD1, MED2, ATP16, SNQ2, ENA1, RSM10, NRG1, IPT1, SNF11, TPS2, SED1, AFR1, VTC5, CPR1, RPA14, SND1,
CCT6, ADK1, AMD2, YAP6, FCF1, HXT7, HXT6, HXT3, YPR1, PDR15, APT2, GNP1, SMT3, SNA2, STL1, YEL075C, DSF1, SDD1, HAT2, GLY1, IES6, UTR2, PMP2, GTT3, MIT1,
SBH2, GPA2, MIG3, ZRG8, YER034W, SPO73, CAJ1, GPP2, THO1, PTP3, YER076C, SBH1, PEA2, SPI1, YER158C, COS4, YFL051C, FRS2, GAT1, MDJ1, HSP12, HXK1, COS12, PAU11, TOS3,
SUT1, TOS8, PYC1, RIM8, PNC1, VIR1, LEU1, NMA2, RPS25A, TIM21, RPL26B, NQM1, ERG25, YGR067C, CTT1, YGR122W, TPO2, RPL24B, GPC1, NSR1, RTS3, RNR4, YAP1802, MPC3, MGA1,
ENO1, IMA1, COS6, PAU13, DFP4, OCA5, WSC4, TDA3, RPL27A, YHR022C, YHR033W, HXT1, HXT5, GRE3, SPL2, ARO9, SPS100, YHR140W, ROF1, YIL175W, IMA3, SIM1, POG1, QDR2, RPI1,
PRM5, HIS5, SEC24, YIL108W, SLM1, YIL102C, XBP1, SGA1, RGI2, VHR1, YIL055C, GPP1, RPL34B, PDR11, TIR3, EST3, YIR016W, PAU15, IMA4, HXT9, CIS3, TIM17, ASF1, YJL107C, IME2,
SET4, TDH2, MET3, APS2, PTK2, IME1, RSM7, YJR115W, RPS4A, HMS2, HXT16, SOR1, COS5, PAU16, FAS1, PIR1, PIR3, NNR2, MCR1, CWP1, MSN4, PHD1, AIM26, IXR1, MAE1,
TFA1, LAC1, CAP1, BCH2, GAP1, YKR075C, ECM4, PTR2, FLO10, POM33, COX19, NFG1, ALT1, XDJ1, YLR108C, AHP1, CCW12, HOG1, YPS3, RNH203, ECM22, CDC42, YEF3, CTS1, ATP14,
EXG1, TMA10, NMA1, RPS25B, NUP2, FKS1, REH1, RPS29A, STE23, BDF1, DUS3, PAU4, YRF1-5, COS3, YML131W, MSC1, RSC9, DAK1, YML6, RPS17A, GLO1, YML003W, MIX17, PLB1, HXT2,
SEC59, ERG5, SPO20, MSN2, SUB1, YMR090W, RPL15B, NCW1, GID8, GAT2, NDE1, MSS11, ALD3, DDR48, PAI3, SIP18, ICY1, PFK2, YMR206W, RKR1, YMR265C, RSN1, HAS1, TDA1, ADH2,
UBP15, ADH6, FET4, SNO4, ERR3, COS1, ZWF1, GCR2, YNL194C, YNL193W, RHO5, MPF1, FYV6, YNL108C, YAF9, PHO23, TCB2, IDH1, NCE103, CIT1, SOL1, FRE4, YNR061C, YNR071C, HXT17,
MAN2, PAU20, ENB1, IMA2, HXT11, GRE2, RIB4, RRP40, ARG8, PFK27, WSC3, PHM7, MAM3, GPD2, DDR2, HMS1, STD1, VHS3, YOR062C, RPL3, RGS2, ADE2, PNS1, GAC1, RPS30B,
FYV12, ENV9, SRL1, SFG1, FAA1, HSH49, YOR342C, TYE7, ALD4, HSP33, ERR1, ERR2, HSP32, DIM1, THI21, ATG41, USV1, FMP40, GUP2, CUP9, GIP3, ISU1, MOT1, RPS9A, ALD6,
SKS1, RMI1, IRC15, SWI1, HST2, CIP1, LSP1, ULA1, SNF8, HAL1, SUT2, CMR3, GLN1, YPR063C, ROX1, RPL11A, PRE2, COG4, ISR1, NCE102, TPO3, TDA6, AQY1, CLN3, CYC3,
SSA1, EFB1, PAU9, ATP1, YBL029C-A, YBL029W, HTA2, HTB2, YBR013C, GRX7, OLA1, YRO2, ECM2, NRG2, YBR085C-A, ARG3, ALY2, TAX4, ECM19, YCL075W, CSH1, YDR316W-B, YDR316W-A, LYS20, YER053C-A,
YGR027W-B, YGR027W-A, YIL171W, YLR035C-A, GIP2, HXT12, AAP1

Chip-on-chip (direct evidence; Ni 2009, PMID 19487574). Strain S288c. Condition: SD medium + NaCl 0,6M. Genes bound (407):
YAL064W, CYC8, RAD16, TKL2, TEF2, ICS2, COS2, POF1, HBN1, AGP1, KCC4, DFP3, SAT4, ADP1, PGK1, MAK32, HSP30, PMP1, RHB1, BUD31, PAU3, COS7, SOR2, HXT15, FMP45,
PRR2, YCX1, UGX2, SFA1, VCX1, PCL2, TMA17, STP4, BSC1, GPD1, MED2, ATP16, SNQ2, ENA1, RSM10, NRG1, IPT1, SNF11, TPS2, SED1, AFR1, VTC5, CPR1, RPA14, SND1,
CCT6, ADK1, AMD2, YAP6, FCF1, HXT7, HXT6, HXT3, YPR1, PDR15, APT2, GNP1, SMT3, SNA2, STL1, YEL075C, DSF1, SDD1, HAT2, GLY1, IES6, UTR2, PMP2, GTT3, MIT1,
SBH2, GPA2, MIG3, ZRG8, YER034W, SPO73, CAJ1, GPP2, THO1, PTP3, YER076C, SBH1, PEA2, SPI1, YER158C, COS4, YFL051C, FRS2, GAT1, MDJ1, HSP12, HXK1, COS12, PAU11, TOS3,
SUT1, TOS8, PYC1, RIM8, PNC1, VIR1, LEU1, NMA2, RPS25A, TIM21, RPL26B, NQM1, ERG25, YGR067C, CTT1, YGR122W, TPO2, RPL24B, GPC1, NSR1, RTS3, RNR4, YAP1802, MPC3, MGA1,
ENO1, IMA1, COS6, PAU13, DFP4, OCA5, WSC4, TDA3, RPL27A, YHR022C, YHR033W, HXT1, HXT5, GRE3, SPL2, ARO9, SPS100, YHR140W, ROF1, YIL175W, IMA3, SIM1, POG1, QDR2, RPI1,
PRM5, HIS5, SEC24, YIL108W, SLM1, YIL102C, XBP1, SGA1, RGI2, VHR1, YIL055C, GPP1, RPL34B, PDR11, TIR3, EST3, YIR016W, PAU15, IMA4, HXT9, CIS3, TIM17, ASF1, YJL107C, IME2,
SET4, TDH2, MET3, APS2, PTK2, IME1, RSM7, YJR115W, RPS4A, HMS2, HXT16, SOR1, COS5, PAU16, FAS1, PIR1, PIR3, NNR2, MCR1, CWP1, MSN4, PHD1, AIM26, IXR1, MAE1,
TFA1, LAC1, CAP1, BCH2, GAP1, YKR075C, ECM4, PTR2, FLO10, POM33, COX19, NFG1, ALT1, XDJ1, YLR108C, AHP1, CCW12, HOG1, YPS3, RNH203, ECM22, CDC42, YEF3, CTS1, ATP14,
EXG1, TMA10, NMA1, RPS25B, NUP2, FKS1, REH1, RPS29A, STE23, BDF1, DUS3, PAU4, YRF1-5, COS3, YML131W, MSC1, RSC9, DAK1, YML6, RPS17A, GLO1, YML003W, MIX17, PLB1, HXT2,
SEC59, ERG5, SPO20, MSN2, SUB1, YMR090W, RPL15B, NCW1, GID8, GAT2, NDE1, MSS11, ALD3, DDR48, PAI3, SIP18, ICY1, PFK2, YMR206W, RKR1, YMR265C, RSN1, HAS1, TDA1, ADH2,
UBP15, ADH6, FET4, SNO4, ERR3, COS1, ZWF1, GCR2, YNL194C, YNL193W, RHO5, MPF1, FYV6, YNL108C, YAF9, PHO23, TCB2, IDH1, NCE103, CIT1, SOL1, FRE4, YNR061C, YNR071C, HXT17,
MAN2, PAU20, ENB1, IMA2, HXT11, GRE2, RIB4, RRP40, ARG8, PFK27, WSC3, PHM7, MAM3, GPD2, DDR2, HMS1, STD1, VHS3, YOR062C, RPL3, RGS2, ADE2, PNS1, GAC1, RPS30B,
FYV12, ENV9, SRL1, SFG1, FAA1, HSH49, YOR342C, TYE7, ALD4, HSP33, ERR1, ERR2, HSP32, DIM1, THI21, ATG41, USV1, FMP40, GUP2, CUP9, GIP3, ISU1, MOT1, RPS9A, ALD6,
SKS1, RMI1, IRC15, SWI1, HST2, CIP1, LSP1, ULA1, SNF8, HAL1, SUT2, CMR3, GLN1, YPR063C, ROX1, RPL11A, PRE2, COG4, ISR1, NCE102, TPO3, TDA6, AQY1, CLN3, CYC3,
SSA1, EFB1, PAU9, ATP1, YBL029C-A, YBL029W, HTA2, HTB2, YBR013C, GRX7, OLA1, YRO2, ECM2, NRG2, YBR085C-A, ARG3, ALY2, TAX4, ECM19, YCL075W, CSH1, YDR316W-B, YDR316W-A, LYS20, YER053C-A,
YGR027W-B, YGR027W-A, YIL171W, YLR035C-A, GIP2, HXT12, AAP1

ChIP-seq (direct evidence; Cook 2012, PMID 22973550). Strain S288c. Condition: 0,4M NaCl. Genes bound (63):
CDC28, FMP45, PRR2, GPD1, SNQ2, ENA1, IPT1, SED1, GNP1, AGE1, STL1, GLY1, HYP2, SPI1, HSP12, PMA1, FMP48, PIL1, MPC3, MGA1, YHL041W, YHR033W, FSH1, RTC3, HXT1,
RPI1, RHO3, GPP1, YAP5, FLO11, YJL107C, YJR146W, HAP4, CWP2, CWP1, PHD1, UTH1, AHP1, YLR111W, HOG1, CTS1, BER1, SOK2, MSN2, MOT3, GAT2, DDR48, HOR7, RPS3, GRE2,
PHM7, CIN5, PNS1, GAC1, SRL1, FAA1, TYE7, PUT4, ALD6, RMI1, CMR3, ROX1, YBL029W

ChIP-exo (direct evidence; Rossi 2021, PMID 33692541). Strain BY4741. Condition: YPD medium, 25.C. Genes bound (266):
COS111, PRP5, YBR259W, YCR025C, RRT12, IMG1, SOR2, FMP45, CDC13, PRR2, MSH5, RPO21, TSR1, GPD1, MED2, ENA1, DBF4, SNF11, RAD55, SED1, PDC2, GIS1, ADK1, SEC26, SWM1,
PMT7, FCF1, ARO80, APT2, SSN2, GNP1, SMT3, FIT1, STL1, SDD1, HAT2, ANP1, UTR5, HYP2, GEA2, MIT1, TIR1, AFG3, SPC25, GPA2, PTP3, YER076C, SBH1, DOT6, RTT105,
NUP157, PEA2, YER158C, ZNF1, MDJ1, YFL015C, HSP12, YGL260W, GUS1, RCK1, ARI1, SCS3, PUS2, PYC1, PMA1, BRP1, CDH1, FMP48, YGR067C, ART5, TPO2, THI4, CYS4, YAP1802, MPC3,
YHL042W, WSC4, RIM101, MCO14, YHL017W, ERC1, YHK8, FSH1, OSH3, NMD2, HXT1, HXT5, GRE3, ARO9, SPS100, RTT107, SET5, PAU14, IMA3, POG1, HIS5, RGI2, VHR1, YAP5, PAU1,
HXT9, RPS22A, MRS3, PRM10, IME2, APL1, TDH2, ARP3, GRR1, YJR115W, TDA4, STE24, RPS4A, YJR146W, HMS2, SOR1, MNN4, PTK1, NNK1, PIR1, SSH4, SEG2, YKL097C, CWP2, CWP1,
NUP100, MPE1, MMO1, PHD1, MAK11, SPT23, HEL1, YKR041W, UTH1, YKR070W, DRE2, YBT1, PUF3, BRE2, NFG1, YLR108C, AHP1, CCW12, HOG1, CLF1, YLR122C, SLS1, RRN5, TUB4, BNA5,
CTS1, YLR287C, ECM38, EXG1, RPS25B, STE23, AFG2, VPS36, LEU3, SST2, YML131W, PHO84, YML122C, NAB6, ATR1, HMG1, RPL6A, SEC59, SOK2, MSN2, STB2, NAT4, MOT3, ILV2, YMR122C,
NCW1, GID8, RPS16A, FDO1, PAH1, MLH1, ORA1, TAF7, RNH1, NMA111, PHO23, APP1, IDH1, NCE103, HXT17, MAN2, COS10, YNR077C, HXT11, GRE2, RIB4, PPM2, ARG8, WSC3, YOL085C,
PHM7, SMC5, MSE1, OPI10, CIN5, YOR029W, YOR062C, ADE2, PNS1, GLN4, RPB8, ENV9, SRL1, RAX1, YOR302W, CPA1, SLY41, RPA190, TYE7, PUT4, ALD4, ERR1, ERR2, KAR9, ACM1,
THI21, GUP2, GIP3, ISU1, CAR1, MOT1, YTA6, ALD6, MFM1, LCL1, RMI1, SNF8, HAL1, RPA135, YPR064W, ROX1, NCE102, TIF3, TPD3, NUP170, PRX1, COR1, YBL044W, YBL029C-A, NCL1,
FUS3, ACH1, GRX7, MNN2, SIP4, ARG3, NFT1, YKR104W, YAL067W-A, YCR024C-B, CSH1, YHR022C-A, YIR018C-A, YLR285C-A, CMC4, YOR161C-C

Northern blot - wt vs TF mutant (indirect evidence; Garcia-Gimeno 2000, PMID 10825197). Strain S288c. Condition: Osmotic stress. Genes positively regulated (2):
YPR1, GRE2

lacZ - wt vs TF mutant (indirect evidence; Pascual-Ahuir 2001, PMID 11113177). Strain S288c. Condition: Osmotic stress. Genes negatively regulated (1):
HAL1

lacZ - wt vs TF mutant (indirect evidence; Proft 2001, PMID 11230135). Strain S288c. Condition: osmotic stress (brief treatment with NaCl); cells grown to mid log phase in synthetic medium. Genes positively regulated (1):
ENA1

Northern blot - wt vs TF mutant (indirect evidence; Proft 2001, PMID 11230135). Strain S288c. Condition: osmotic stress (brief treatment with NaCl); cells grown to mid log phase in synthetic medium. Genes positively regulated (2):
GRE2, HAL1

Northern blot - wt vs TF mutant (indirect evidence; Rep 2001, PMID 11401713). Strain W303-1A. Condition: Osmotic shock; 0.7 M NaCl added to cells grown in YPD medium to mid-exponential phase. Genes negatively regulated (5):
SFA1, AHP1, YML131W, GRE2, GLR1

Northern blot - wt vs TF mutant (indirect evidence; Rep 2001, PMID 11401713). Strain W303-1A. Condition: Osmotic shock; 0.8 M NaCl added  to cells grown in YPD medium to mid-exponential phase. Genes negatively regulated (2):
AHP1, GRE2

Northern blot - wt vs TF mutant (indirect evidence; Rep 2001, PMID 11401713). Strain W303-1A. Condition: Oxidative stress; 0.1 mM H2O2 added to cells grown in YPD medium to mid-exponential phase. Genes negatively regulated (2):
AHP1, GRE2

Northern blot - wt vs TF mutant (indirect evidence; Rep 2001, PMID 11401713). Strain W303-1A. Condition: Oxidative stress; 0.5 mM formaldehyde added to cells grown in YPD medium to mid-exponential phase. Genes negatively regulated (1):
GRE2

Northern blot - wt vs TF mutant (indirect evidence; Rep 2001, PMID 11401713). Strain W303-1A. Condition: Oxidative stress; 0.5 mM H2O2 added to cells grown in YPD medium to mid-exponential phase. Genes negatively regulated (1):
GRE2

lacZ - wt vs TF mutant (indirect evidence; Spode 2002, PMID 12051917). Strain S288c. Genes negatively regulated (1):
COS8

Northern blot - wt vs TF mutant (indirect evidence; Nehlin 1992, PMID 1437546). Strain S288c. Condition: Yeast cultures were grown in rich raffinose media (1% yeast extract, 2% peptone, 3% raffmose). Genes negatively regulated (1):
SUC2

 (Tomás-Cobos 2004, PMID 15014083). Strain S288c. Genes regulated, sign not stated (1):
HXT1

Northern blot - wt vs TF mutant (indirect evidence; Nevitt 2004, PMID 15565582). Strain S288c. Condition: oxidative stress (treatment with diamide); early log phase. Genes positively regulated (1):
GSH1

RT-PCR - wt vs TF mutant (indirect evidence; Proft 2005, PMID 16087739). Strain S288c. Condition: Exponential phase cells cultivated  in YP medium with 2% glucose as carbon source supplemented with 0.4 M NaCl for 10 minutes. Genes positively regulated (4):
PTP3, MGA1, MSN2, ROX1

RT-PCR - wt vs TF mutant (indirect evidence; Proft 2005, PMID 16087739). Strain S288c. Condition: Exponential phase cells cultivated  in YP medium with 2% glucose as carbon source supplemented with 0.4 M NaCl for 10 minutes. Genes negatively regulated (1):
MOT3

Northern blot - wt vs TF mutant (indirect evidence; Kobayashi 2008, PMID 18201562). Strain S288c. Condition: YPD medium; mid-log phase. Genes negatively regulated (2):
AHP1, GRE2

Microarray analysis - wt vs TF mutant (indirect evidence; Capaldi 2008, PMID 18931682). Strain S288c. Condition: YPD medium + 0,4M KCl (salt stress). Genes positively regulated (19):
MCH1, SED1, YHP1, TSA2, CYC7, RMR1, PYC1, NQM1, GPC1, SOL4, HXT5, CBF1, YKL123W, DAK1, GOR1, YNL226W, YNL134C, PGC1, SAW1

Northern blot - wt vs TF mutant (indirect evidence; Martínez-Montañés 2013, PMID 23435728). Strain S288c. Condition: salt stress (NaCl shock). Genes positively regulated (2):
SPS100, GRE1

alpha-galactosidase - wt vs TF mutant (indirect evidence; Yamaguchi 2018, PMID 29215176). Strain BY4741. Condition: Doxycyclin treatment for 8h. Genes negatively regulated (1):
GRE2

lacZ - wt vs TF mutant (indirect evidence; Chang 2018, PMID 29982432). Strain BY4741. Condition: YPD w/ and w/o cadmium stress 100 microM cadmium for 2 h. Genes positively regulated (1):
YCT1

BETA-galactosidase activity WT vs. TF double mutant + plasmid with promoter sequence (indirect evidence; Bai 2020, PMID 32804965). Strain BY4741. Condition: YNB (-ura) + 0.7M NaCl (1 hour after exposure). Genes positively regulated (2):
HSP12, RTC3

BETA-galactosidase activity WT vs. TF quadruple mutant + plasmid with promoter sequence (indirect evidence; Bai 2020, PMID 32804965). Strain SP1. Condition: YNB (-ura) + 0.7M NaCl (1 hour after exposure). Genes positively regulated (3):
HSP12, RTC3, DAK1

BETA-galactosidase activity WT vs. TF triple mutant + plasmid with promoter sequence (indirect evidence; Bai 2020, PMID 32804965). Strain BY4741. Condition: YNB (-ura) + 0.7M NaCl (1 hour after exposure). Genes positively regulated (3):
HSP12, RTC3, DAK1

RT-PCR - wt vs. TF quadruple mutant (indirect evidence; Bai 2020, PMID 32804965). Strain BY4741. Condition: YPD + 0,7M NaCl (1 hour after exposure). Genes positively regulated (4):
HSP12, RTC3, DAK1, ALD3

BETA-galactosidase activity WT vs. TF mutant + plasmid with promoter sequence (indirect evidence; Bai 2020, PMID 32804965). Strain BY4741. Condition: YNB (-ura) + 0.7M NaCl (1 hour after exposure). Genes positively regulated (2):
RTC3, DAK1

RT-PCR - wt vs. TF double mutant (indirect evidence; Bai 2020, PMID 32804965). Strain BY4741. Condition: YPD + 0,7M NaCl (1 hour after exposure). Genes positively regulated (1):
RTC3

RT-PCR - wt vs. TF mutant (indirect evidence; Bai 2020, PMID 32804965). Strain BY4741. Condition: YPD + 0,7M NaCl (1 hour after exposure). Genes positively regulated (3):
RTC3, DAK1, ALD3

RT-PCR - wt vs. TF triple mutant (indirect evidence; Bai 2020, PMID 32804965). Strain BY4741. Condition: YPD + 0,7M NaCl (1 hour after exposure). Genes positively regulated (1):
DAK1

RT-PCR - wt vs. TF double mutant (indirect evidence; Bai 2020, PMID 32804965). Strain BY4741. Condition: YNB (-ura) + 0.7M NaCl (1 hour after exposure). Genes positively regulated (1):
ALD3

RT-PCR - wt vs. TF mutant (indirect evidence; Bai 2020, PMID 32804965). Strain BY4741. Condition: YNB (-ura) + 0.7M NaCl (1 hour after exposure). Genes positively regulated (1):
ALD3

RT-PCR - wt vs. TF quadruple mutant (indirect evidence; Bai 2020, PMID 32804965). Strain SP1. Condition: YNB (-ura) + 0.7M NaCl (1 hour after exposure). Genes positively regulated (1):
ALD3

Microarray analysis - wt vs TF overexpression (indirect evidence; Niu 2008, PMID 18617996). Strain S288c. Condition: SC-URA medium + 2% galactose (to induce TF expression). Genes positively regulated (65):
PHO3, YMC2, SLI15, SSE2, RIB5, KAR4, HIS4, FUS1, LEU2, FIG2, GGC1, UGA3, NRG1, HOM2, HSP42, GIC2, MFA1, HSP31, SIT1, ARG56, RGD2, STE2, STR3, TOS8, PRM8,
AGA2, LEU1, UGA1, VHT1, DUR3, ARG4, YHR180W, BAT1, PRM5, POR2, YIL108W, BAR1, DAL3, LYS1, DAN1, DAL5, PGU1, OAC1, MSN4, UGP1, GAP1, MET1, PTR2, HSP104, FET3,
GAT2, AGA1, ARG1, YOR203W, YOR225W, ISU2, FIT3, DIP5, ATG41, PRM4, SSU1, FIG1, QDR3, YGR109W-A, YIL082W-A

Microarray analysis - WT vs TF Deletion (indirect evidence; Reimand 2010, PMID 20385592). Strain BY4741; S288C; R1158. Condition: Standard YPD conditions Dataset ewxtracted from The Longhorn Array Database (LAD). Transcription factor gene deletion. Genes positively regulated (254):
YBR089W, OPY1, CKS1, APD1, ICS2, TYR1, KTR3, AME1, ATG12, GPX2, YPT10, TSC10, APM3, FUS1, YCR102C, TRM8, GGC1, STE7, YFH1, KNH1, NAT1, ARP2, GCV1, BMH2, DPB4,
KIN1, UME6, GLO2, RNH202, GIC2, MRPL35, SVF1, MRP1, PAL1, DXO1, VMA8, RAD23, SMB1, VHR2, EMP47, GYP8, YFR006W, HIS2, PTR3, QCR6, ARO2, CEG1, TAF6, NSA1, CUE3,
MLC1, USE1, OCH1, AGA2, MCY1, THG1, GTF1, CLB1, DAM1, YGR117C, PRE9, RNR4, YGR219W, MRPL9, TOS2, MIC26, PUP2, SBP1, MRP4, ERG11, ARG4, YCK1, CRP1, OYE2, RPN10,
YHR214W-A, RHO3, YIL059C, GVP36, TIM44, BAR1, DOT5, DSN1, PAU1, ERG20, SFH5, GZF3, COX16, MRX12, POL31, BNA1, NNF1, TTI2, MGM101, BAT2, YRA2, SAC1, ADD66, MCR1, DBR1,
RPT1, RPC25, MRP8, CYT2, MAK11, CAP1, VPS1, PRY2, PTR2, HIF1, SED5, MLO50, SIC1, IOC2, ICT1, MAS1, VTA1, TOS4, PEX13, HCR1, UPS1, NMT1, LCB5, COQ11, SFH1,
GAS2, NIT3, BUD8, REH1, BER1, CAR2, LSM3, SST2, GTR1, CTK3, GIM5, RCF1, YOX1, YML6, ERG6, CDC5, YMR027W, SAM37, ABF2, AIP1, RPL13B, FDO1, TIF34, SPT21, GCV2,
CLN1, SCJ1, TAF9, PPA2, AEP2, YMR294W-A, GSR1, PRE5, YMR321C, RPD3, ATP11, RFA2, PCL1, MRPL10, YNL266W, GIS2, SKO1, BNI5, YNL134C, DMA2, MIC27, OCA1, RAS2, PMS1, MKS1,
COG5, SLM2, RPC34, NRM1, RCF2, SEC12, BUD17, CPR8, ZNG1, ARC35, RSM19, DBP6, AGA1, POP2, MCH4, PAP2, MDY2, YOL099C, ATG19, PRE6, SIL1, CSI2, BUB3, EXO1, CYC2,
HIR2, WHI2, SGT1, MSA1, CDC21, UFE1, SER1, ISU2, WTM2, WTM1, SSP2, DSE3, RRG7, FRT1, RPA190, YOR342C, MSC6, SCP1, MRS6, BBP1, CBP3, CUP9, MEX67, SVS1, PRM4,
PRP46, TFB2, MRP51, IDI1, SSU1, ELP3, SEN54, KTR6, DIG1, SWI1, EAF3, BRR1, BET2, GCV3, ADE1, KIN3, YAR064W, SHP1, SEC17, HEK2, LAA2, ETR1, TIP1, TEC1, RFC5,
MRPL8, GYP6, YER160C, YIL080W

Microarray analysis - WT vs TF Deletion (indirect evidence; Reimand 2010, PMID 20385592). Strain BY4741; S288C; R1158. Condition: Standard YPD conditions Dataset ewxtracted from The Longhorn Array Database (LAD). Transcription factor gene deletion. Genes negatively regulated (65):
POF1, BSC1, YDL023C, GPD1, SED1, YDR222W, YPR1, FMP48, YGR064W, YGR139W, THI4, ECL1, PFK1, MPC3, MGA1, RIE1, YHR033W, FSH1, HXT1, HXT5, CSS1, ELO1, PRM10, OXP1, KDX1,
CWP1, FRE8, GAL2, YLR297W, EXG1, SKI2, YML131W, YAP1, SPO20, RCH1, ARG80, BUB2, YPK2, NDE1, RKR1, CLA4, YNL109W, AQR1, ARE2, SOL1, FRE4, YNR061C, YNR066C, HXT11, HPF1,
GRE2, YOL150C, NOP8, PFK27, IZH4, ATG34, FRE3, ISU1, FLC2, YBL071C, YRO2, ECM2, NET1, CSH1, HXT12

Systematic name: YNL167C
Product: Sko1p
